Reaction: a 1,2-diacyl-sn-glycero-3-phosphocholine + H2O = a 1,2-diacyl-sn-glycero-3-phosphate + H(+) + choline
Mass and charge balanced.
Compounds:
- a 1,2-diacyl-sn-glycero-3-phosphocholine (MNXM1364390; chebi:57643), C10H18NO8P*2, charge 0, SMILES [*]C(=O)OC[C@H](COP(=O)([O-])OCC[N+](C)(C)C)OC([*])=O
- H2O (WATER; mnx:WATER), H2O, charge 0, SMILES [H]O[H]
- a 1,2-diacyl-sn-glycero-3-phosphate (MNXM1364417; chebi:58608), C5H5O8P*2, charge -2, SMILES [*]C(=O)OC[C@H](COP(=O)([O-])[O-])OC([*])=O
- H(+) (MNXM1; mnx:PROTON), H, charge 1, SMILES [H+]
- choline (MNXM90; chebi:15354), C5H14NO, charge 1, SMILES C[N+](C)(C)CCO

The same reaction in each source database:
- Rhea: a 1,2-diacyl-sn-glycero-3-phosphocholine + H2O = a 1,2-diacyl-sn-glycero-3-phosphate + choline + H(+)

Names: phospholipase D
EC numbers: 3.1.4.4 (phospholipase D)
Source identifiers: Rhea 14445
MetaNetX MNXR165665
